GJB7 (Homo sapiens): relations recorded in Comparative Toxicogenomics Database

GJB7 is affected by Arsenic [PMID 25304211]; Arsenic Trioxide [PMID 20458559]; aflatoxin B1 [PMID 27153756, 30157460]; aristolochic acid A [PMID 33212167]; benzo[a]pyrene [PMID 27901495]; fonofos [PMID 22847954]; parathion [PMID 22847954]; terbufos [PMID 22847954].